8-Dehydroxythienamycin
KEGG compound C17368
Also called: 8-Deshydroxythienamycin; Deshydroxythienamycin; NS-5

Properties
Formula: C11H16N2O3S
Exact mass: 256.0882
Mol weight: 256.32

Reactions
C20819 <=> 8-Dehydroxythienamycin (R10743)
8-Dehydroxythienamycin <=> Thienamycin (R10744)
C23073 + H2O <=> 8-Dehydroxythienamycin + Pantothenate (R13547)
8-Dehydroxythienamycin + Acetyl-CoA <=> PS-5 + CoA (R13548, EC 2.3.1.-)
8-Dehydroxythienamycin + 2-Oxoglutarate + Oxygen <=> Thienamycin + Succinate + CO2 (R13553, EC 1.14.20.-)

Pathways
Carbapenem biosynthesis (map00332)
Biosynthesis of secondary metabolites (map01110)

Cross-references
CAS: 74806-75-0
PubChem: 96023721
ChEBI: 81035
J-GLOBAL: J392.426B
